APOOL: innate immunity interactions
Curated in InnateDB. Organism: Homo sapiens.

- RNF2 (RING1B) physically associates with APOOL (physical association). coimmunoprecipitation, epithelial cell, prostate gland, PMID 24457600